Selenocompound metabolism in Kluyveromyces lactis NRRL Y-1140
Subsystem of OptFlux repository model iOD907, a genome-scale metabolic model of Kluyveromyces lactis NRRL Y-1140. It holds 6 reactions and 8 genes.

reaction | equation | compartment | EC | gene rule | PMID
00264: R03596 C3 (Hydrogenselenide+3NADP++3H2O<=>Selenite+3NADPH+5H+) | C01528_Hydrogen selenide_H2Se + 3 C00001 H2O + 3 C00006 NADP+ <=> C05684 Selenite + 3 C00005 NADPH + 5 C00080 H+ | cytoplasmic | 1.8.1.9 | TRR1_KLLA0E21605g or TRXR_KLULA_KLLA0F15037g | -
00266: R09372 C3 (2NADPH+2H++Methylselenicacid<=>2NADP++2H2O+Methaneselenol) | 2 C00005 NADPH + C18902_Methylselenic acid_CH4O2Se + 2 C00080 H+ <=> 2 C00001 H2O + 2 C00006 NADP+ + C05703 Methaneselenol | cytoplasmic | 1.8.1.9 | TRR1_KLLA0E21605g or TRXR_KLULA_KLLA0F15037g | -
00612: R04941 C3 (L-Selenocystathionine+H2O=>Selenohomocysteine+NH3+Pyruvate) | C00001 H2O + C05699 L-Selenocystathionine => C05698 Selenohomocysteine + C00014 NH3 + C00022 Pyruvate | cytoplasmic | 4.4.1.8 | STR3_KLULA_KLLA0C17028g | -
00549: R09365 C3 (Selenohomocysteine+5-Methyltetrahydropteroyltri-L-glutamate=>L-Selenomethionine+Tetrahydropteroyltri-L-glutamate) | C04489 5-Methyltetrahydropteroyltri-L-glutamate + C05698 Selenohomocysteine => C05335 L-Selenomethionine + C04144 Tetrahydropteroyltri-L-glutamate | cytoplasmic | 2.1.1.13, 2.1.1.14 | MET6_KLULA_KLLA0E20065g | -
00627: R04770 C3 (L-Selenomethionine+H2O=>Methaneselenol+NH3+2-Oxobutanoate) | C00001 H2O + C05335 L-Selenomethionine => C00109 2-Oxobutanoate + C00014 NH3 + C05703 Methaneselenol | cytoplasmic | 4.4.1.1, 4.4.1.11 | CYS3_KLULA_KLLA0F07909g or CYSA_KLULA_KLLA0E21319g | -
00694: R04773 C3 (ATP+L-Selenomethionine+tRNA(Met)=>AMP+Diphosphate+Selenomethionyl-tRNA(Met)+H+) | C00002 ATP + C01647_tRNA(Met) + C05335 L-Selenomethionine => C05336 Selenomethionyl-tRNA(Met) C20H30N6O11PSeR(C5H8O6PR)n + C00013 Diphosphate + C00020 AMP + C00080 H+ | cytoplasmic | 6.1.1.10 | MES1_KLULA_KLLA0A09647g or MSM1_KLULA_KLLA0F14971g | -

Genes: TRR1_KLLA0E21605g, TRXR_KLULA_KLLA0F15037g, MET6_KLULA_KLLA0E20065g, STR3_KLULA_KLLA0C17028g, CYS3_KLULA_KLLA0F07909g, CYSA_KLULA_KLLA0E21319g, MES1_KLULA_KLLA0A09647g, MSM1_KLULA_KLLA0F14971g